CCR3: pathway-derived functional interactions
Reactome functional interaction network. Organism: Homo sapiens.

- CCR3 acts on [activation] PIK3C2G.
- CCR3 is acted on by [activation] GRK2.
- CCR3 is functionally linked, without direction, to [same complex, same reaction] CCL11, EDN1.
- CCR3 is functionally linked, without direction, to [same complex, shared input] CCL13, CCL4, CCL5, F2, FLJ00404, GNAI1, GNAI2, GNAI3, GNAT3, GNB1, GNG2.
- CCR3 is functionally linked, without direction, to [same complex] GNAQ, GNAS, GNGT1.
- CCR3 is inhibited by (-) [inhibition] GPSM1, GPSM3.